OR1A2 (olfactory receptor, family 1, subfamily A, member 2)
Signalling relations curated in SPIKE. Organism: Homo sapiens.

Member of: Olfactory receptors-F1 (family)